EC 2.4.1.255: protein O-GlcNAc transferase (BRENDA) (part 1 of 7)
Reaction: UDP-N-acetyl-alpha-D-glucosamine + [protein]-L-serine = UDP + [protein]-3-O-(N-acetyl-beta-D-glucosaminyl)-L-serine
Class: Transferases > Glycosyltransferases > Hexosyltransferases
Synonyms: beta-N-acetylglucosaminidase, EGF domain-specific O-GlcNAc transferase, EGF domain-specific O-linked N-acetylglucosamine transferase, EOGT, EOGT1, glycosyltransferase OGT, Gtf1, GtfA, hOGT, HsOGT, human OGT, mammalian OGT, mOGT, More, N-acetylglucosamine transferase, N-acetylglucosamine-peptide N-acetylglucosaminyltransferase, N-acetylglucosaminyltransferase, ncOGT, nuclear cytoplasmic OGT, nucleocytoplasmic glycosyltransferase, nucleocytoplasmic OGT, O-GlcNAc protein, O-GlcNAc transferase, O-GlcNAc transferase OGT, O-GlcNAc-transferase, O-GlcNAcase, O-glycosylated protein p135, O-linked beta-N-acetylglucosamine transferase, O-linked beta-N-acetylglucosaminyltransferase, O-linked GlcNAc transferase, O-linked N-acetylglucosamine transferase, O-linked N-acetylglucosaminyltransferase, OGT, OGT p110, OGT protein, ogta, OGTase, OGTase protein, ogtb, p135, SEC, SECRET AGENT, sOGT, spindly, SPY, super sex combs, Sxc, Synpcc7942_0051, transferase OGT, UDP-GlcNAc: polypeptide O-N-acetylglucosaminyltransferase, UDP-GlcNAc:polypeptidyl transferase, UDP-N-acetylglucosaminyl transferase, uridine diphosphate-N-acetyl-D-glucosamine:polypeptidyltransferase, uridine diphospho-N-acetylglucosamine:polypeptide beta-N-acetylaminyltransferase, uridine diphospho-N-acetylglucosamine:polypeptide beta-N-acetylglucosaminyltransferase, XcOGT, XcOGT protein
KEGG pathways: Other types of O-glycan biosynthesis
MetaCyc pathways: protein O-[N-acetyl]-glucosylation

Protein:
- Rattus norvegicus, Arabidopsis thaliana, Homo sapiens, no activity in Escherichia coli, no activity in Saccharomyces cerevisiae, Rhodobacter sp., Chlorocebus aethiops, Nicotiana benthamiana, Xanthomonas campestris, Mus musculus, Bos taurus, Xanthomonas campestris pv. campestris, Caenorhabditis elegans, Oryctolagus cuniculus [Haltiwanger 1992, Roos 2000, Lubas 2000, Andrali 2005, Zachara 2004, Wells 2004, Lazarus 2005, Chen 2005, Dehennaut 2008, Clarke 2008, Whelan 2008, Martinez-Fleites 2008, Yang 2010, Zhang 2009, Golks 2007, Dieckmann-Schuppert 1993, Lazarus 2006, Gross 2005, Kreppel 1999, Gao 2001, Iyer 2003, Cheung 2008, Taylor 2008, Okuyama 2003, Caldwell 2010]
- further papers [Dorfmueller 2011, Dorfmueller 2010, Lubas 1997, Sakabe 2010, Zhang 2012, Xu 2012, Im 2016, Pekkurnaz 2014, Liu 2014, Rodriguez 2015, Zhang 2016, Martin 2018]
- comparison of the mouse, rat, and human ogt genes; Homo sapiens, Rattus norvegicus [Hanover 2003]
- male Wistar rat, 9-11 weeks; Rattus norvegicus [Akimoto 2003]
- male Wistar rats; Rattus norvegicus [Lima 2010]
- male sprague-dawley rats; Rattus norvegicus [Konrad 2001]
- EOGT (Q5NDL2); Homo sapiens [Mueller 2013]
- Eogt (Q8BYW9); Mus musculus [Alam 2020]
- Eogt (Q9VQB7); Drosophila melanogaster [Mueller 2013]
- gtfA (A0A0H2URG7); Streptococcus pneumoniae TIGR4, Streptococcus pneumoniae TIGR4 ATCC BAA-334 [Shi 2014]
- OGT (O15294); Homo sapiens [Maerz 2006, Clarke 2008, Zhang 2012, Chikanishi 2010, Ruan 2012, Capotosti 2011, Tvaroska 2012, Shen 2012, Iwashita 2012, Jiang 2012, Lazarus 2012, Lazarus 2011, Trapannone 2016a, Kim 2014, Kumari 2015, Pathak 2015, Shi 2016, Ma 2013, Trapannone 2016b, She 2019, Ghirardello 2018, Constable 2017, Darabedian 2018, Joiner 2019, Liu 2019]
- OGT (O15294); further papers [Cao 2019, Wang 2017, Seo 2016]
- OGT (O15294) (O-linked N-acetylglucosamine transferase is encoded by a single gene that yields nucleocytosolic and mitochondrial isoforms); Homo sapiens [Sacoman 2017]
- OGT (O15294) (UDP-N-acetylglucosamine-peptide N-acetylglucosaminyltransferase 110 kDa subunit); Homo sapiens [Borodkin 2014, Levine 2018]
- OGT (O15294) (clone Lv4F); Homo sapiens [Lubas 1997]
- Ogt (P56558); Rattus norvegicus [Kreppel 1997, Maerz 2006, Akimoto 2001, Gawlowski 2012, Liu 2012]
- Ogt (P56558) (Sprague-Dawley rats); Rattus norvegicus [Akimoto 1999]
- Ogt (Q8CGY8); Mus musculus [Sakaidani 2012, Alfaro 2012]
- Ogt (Q8CGY8) (comparison of the mouse, rat, and human ogt genes); Mus musculus [Hanover 2003]
- ogt.1 (Q5GA10), ogt.1 (Q5GA12) (ogt.1 (Q5GA10): variant 4; ogt.1 (Q5GA12): variant 2); Danio rerio [Webster 2009]
- SEC (Q9M8Y0); Arabidopsis thaliana [Xing 2018]
- SEC (Q9M8Y0) (ecotype Columbia); Arabidopsis thaliana [Hartweck 2002]
- SPY (Q96301), SEC (Q9M8Y0) (SPY (Q96301): SPINDLY; SEC (Q9M8Y0): SEC); Arabidopsis thaliana [Scott 2006]
- SPY (Q96301), SEC (Q9M8Y0) (SPY (Q96301): ecotypes Columbia (Col-0) and Wassilewskija; SEC (Q9M8Y0): ecotypes Columbia (Col-0) and Wassilewskija); Arabidopsis thaliana [Chen 2005]
- sxc (Q7KJA9); Drosophila melanogaster [Mariappa 2015]
- Synpcc7942_0051 (Q31S86); Synechococcus elongatus, Synechococcus elongatus PCC 7942 [Sokol 2015]

Natural substrates and products:
- catalyses the O-linked attachment of single GlcNAc moieties to serine and threonine residues on many cytosolic or nuclear proteins; Rattus norvegicus [Akimoto 2001]
- catalyzes the attachment of GlcNAc monosaccharides to the hydroxyl group of serine or threonine residues of intracellular proteins and may play an important role in the hexosamine pathway; Rattus norvegicus [Akimoto 1999]
- catalyzes the transfer of N-acetylglucosamine (GlcNAc) from UDP-GlcNAc to Ser/Thr residues of proteins; Arabidopsis thaliana [Hartweck 2002]
- catalyzes the transfer of O-linked GlcNAc to serine or threonine residues of a variety of substrate proteins, including nuclear pore proteins, transcription factors, and proteins implicated in diabetes and neurodegenerative disorders; Homo sapiens [Lazarus 2006]
- enzyme adds a single GlcNAc to hydroxyl groups of serine and threonine residues; Rhodobacter sp. [Roos 2000]
- enzyme adds a single GlcNAc to hydroxyl groups of serine and threonine residues. In the plant Arabidopsis, OGT serves to attenuate the gibberillin pathway; Arabidopsis thaliana [Roos 2000]
- enzyme adds a single GlcNAc to hydroxyl groups of serine and threonine residues. Substrates are many proteins, e.g. transcription factors, kinases, cytoskeletal proteins, and nuclear pore proteins; Homo sapiens [Roos 2000]
- enzyme catalyzes O-GlcNAc addition; Homo sapiens, Xanthomonas campestris [Martinez-Fleites 2008]
- enzyme catalyzes the abundant and dynamic posttranslational modification of nuclear and cytosolic proteins by beta-O-linked N-acetylglucosamine (O-GlcNAc); Rattus norvegicus [Iyer 2003]
- enzyme catalyzes the addition of O-GlcNAc moieties to nuclear and cytoplasmic proteins at serine and threonine residues, regulates some aspects of mitotic chromatin dynamics. OGT protein amounts decrease during M phase; Homo sapiens [Sakabe 2010]
- enzyme catalyzes the addition of O-linked beta-N-acetylglucosamine (O-GlcNAc) onto serine and threonine residues in response to stimuli or stress analogous to phosphorylation by Ser/Thr-kinases; Mus musculus [Whelan 2008]
- enzyme is a key molecule for the timely progression of the cell cycle. Microinject recombinant proteins into oocytes to detail the relationship between cell cycle and O-GlcNAc; Homo sapiens [Dehennaut 2008]
- enzyme transfers GlcNAc onto substrate proteins using UDP-GlcNAc as the sugar donor; Homo sapiens, Xanthomonas campestris pv. campestris [Dorfmueller 2011, Dorfmueller 2010]
- enzyme transfers N-acetylglucosamine from UDP-GlcNAc to selected serine and threonine residues; Homo sapiens [Gross 2005]
- p110 subunit of the enzyme forms both homo- and heterotrimers that appear to have different binding affinities for UDP-GlcNAc; Rattus norvegicus [Kreppel 1999]
- participates in plum pox virus infection, plants are inoculated with PPV-NK-GFP and observed at different times postinoculation under a fluorescence microscope; Arabidopsis thaliana [Chen 2005]
- participates in plum pox virus infection, plants are inoculated with plum pox virus-NK-GFP and observed at different times postinoculation under a fluorescence microscope; Nicotiana benthamiana [Chen 2005]
- regulates breast cancer tumorigenesis through targeting of the oncogenic transcription factor FoxM1; Homo sapiens [Caldwell 2010]
- regulation of O-GlcN acylation over a broad range of glucose concentrations, significant induction of O-GlcNAc modification of a limited number of proteins under conditions of glucose deprivation; Homo sapiens [Taylor 2008]
- transfer of O-linked GlcNAc to serine/threonine residues of a variety of substrate proteins, including nuclear pore proteins, transcription factors, and proteins implicated in diabetes and neurodegenerative disorders; Homo sapiens [Zhang 2009]
- additional information; comment, then products: catalyzes the transfer of O-linked GlcNAc to serine/threonine residues of a variety of target proteins, many of which have been implicated in such diseases as diabetes and neurodegeneration (not stated); Homo sapiens [Lazarus 2005]
- additional information; comment, then products: enzyme modifies nuclear pore proteins and transcription factors (not stated); Homo sapiens [Lubas 2000]
- additional information; comment, then products: enzyme modifies the Plum pox virus capsid protein (not stated); Arabidopsis thaliana [Scott 2006]
- additional information; comment, then products: O-GlcNAc transferase, the enzyme that adds O-GlcNAc to proteins, exists in stable and active complexes with the serine/threonine phosphatases PP1beta and PP1gamma, enzymes that remove phosphate from proteins (not stated); Rattus norvegicus [Wells 2004]
- UDP-N-acetyl-alpha-D-glucosamine + [octamer-binding protein 4]-L-serine -> UDP + [protein]-3-O-(N-acetyl-beta-D-glucosaminyl)-L-serine (octamer-binding protein 4 (Oct4) is one of the key transcription factors required for pluripotency of embryonic stem cell and more recently, the generation of induced pluripotent stem cells. The action of Oct4 is modulated by the addition of several post-translational modifications, including O-GlcNAc. Human Oct4 activity is regulated by O-linked N-acetylglucosamine transferase by a mechanism that is distinct from mouse Oct4); Homo sapiens [Constable 2017]
- UDP-N-acetyl-alpha-D-glucosamine + [octamer-binding protein 4]-L-threonine -> UDP + [protein]-3-O-(N-acetyl-beta-D-glucosaminyl)-L-threonine (octamer-binding protein 4 (Oct4) is one of the key transcription factors required for pluripotency of embryonic stem cell and more recently, the generation of induced pluripotent stem cells. The action of Oct4 is modulated by the addition of several post-translational modifications, including O-GlcNAc. The action of Oct4 is modulated by the addition of several post-translational modifications, including O-GlcNAc. Human Oct4 activity is regulated by O-linked N-acetylglucosamine transferase by a mechanism that is distinct from mouse Oct4); Homo sapiens [Constable 2017]
- UDP-N-acetyl-alpha-D-glucosamine + [protein]-L-serine -> UDP + [protein]-3-O-(N-acetyl-beta-D-glucosaminyl)-L-serine (essential enzyme that catalyzes the covalent bonding of N-acetylglucosamine to the hydroxyl group of a serine or threonine in the target protein. It plays an important role in many important cellular physiological catalytic reactions); Homo sapiens [She 2019]
- UDP-N-acetyl-alpha-D-glucosamine + [protein]-L-threonine -> UDP + [protein]-3-O-(N-acetyl-beta-D-glucosaminyl)-L-threonine (essential enzyme that catalyzes the covalent bonding of N-acetylglucosamine to the hydroxyl group of a serine or threonine in the target protein. It plays an important role in many important cellular physiological catalytic reactions); Homo sapiens [She 2019]

References:
[Haltiwanger 1992] Haltiwanger, R.S.; Blomberg, M.A.; Hart, G.W. Glycosylation of nuclear and cytoplasmic proteins. Purification and characterization of a uridine diphospho-N-acetylglucosamine:polypeptide beta-N-acetylglucosaminyltransferase (1992), J. Biol. Chem., 267, 9005-9013.
[Kreppel 1997] Kreppel, L.K.; Blomberg, M.A.; Hart, G.W. Dynamic glycosylation of nuclear and cytosolic proteins. Cloning and characterization of a unique O-GlcNAc transferase with multiple tetratricopeptide repeats (1997), J. Biol. Chem., 272, 9308-9315.
[Roos 2000] Roos, M.D.; Hanover, J.A. Structure of O-linked GlcNAc transferase: Mediator of glycan-dependent signaling (2000), Biochem. Biophys. Res. Commun., 271, 275-280.
[Lubas 2000] Lubas, W.A.; Hanover, J.A. Functional expression of O-linked GlcNAc transferase: domain structure and substrate specificity (2000), J. Biol. Chem., 275, 10983-10988.
[Konrad 2001] Konrad, R.J.; Tolar, J.F.; Hale, J.E.; Knierman, M.D.; Becker, G.W.; Kudlow, J.E. Purification of the O-glycosylated protein p135 and identification as O-GlcNAc transferase (2001), Biochem. Biophys. Res. Commun., 288, 1136-1140.
[Andrali 2005] Andrali, S.S.; Marz, P.; Ozcan, S. Ataxin-10 interacts with O-GlcNAc transferase OGT in pancreatic beta cells (2005), Biochem. Biophys. Res. Commun., 337, 149-153.
[Akimoto 2003] Akimoto, Y.; Comer, F.I.; Cole, R.N.; Kudo, A.; Kawakami, H.; Hirano, H.; Hart, G.W. Localization of the O-GlcNAc transferase and O-GlcNAc-modified proteins in rat cerebellar cortex (2003), Brain Res., 966, 194-205.
[Zachara 2004] Zachara, N.E.; O'Donnell, N.; Cheung, W.D.; Mercer, J.J.; Marth, J.D.; Hart, G.W. Dynamic O-GlcNAc modification of nucleocytoplasmic proteins in response to stress: A survival response of mammalian cells (2004), J. Biol. Chem., 279, 30133-30142.
[Wells 2004] Wells, L.; Kreppel, L.K.; Comer, F.I.; Wadzinski, B.E.; Hart, G.W. O-GlcNAc transferase is in a functional complex with protein phosphatase 1 catalytic subunits (2004), J. Biol. Chem., 279, 38466-38470.
[Lazarus 2005] Lazarus, B.D.; Roos, M.D.; Hanover, J.A. Mutational analysis of the catalytic domain of O-linked N-acetylglucosaminyl transferase (2005), J. Biol. Chem., 280, 35537-35544.
[Chen 2005] Chen, D.; Juarez, S.; Hartweck, L.; Alamillo, J.M.; Simon-Mateo, C.; Perez, J.J.; Fernandez-Fernandez, M.R.; Olszewski, N.E.; Garcia, J.A. Identification of secret agent as the O-GlcNAc transferase that participates in Plum pox virus infection (2005), J. Virol., 79, 9381-9387.
[Scott 2006] Scott, C.L.; Hartweck, L.M.; de Jesus Perez, J.; Chen, D.; Garcia, J.A.; Olszewski, N.E. SECRET AGENT, an Arabidopsis thaliana O-GlcNAc transferase, modifies the Plum pox virus capsid protein (2006), FEBS Lett., 580, 5829-5835.
[Maerz 2006] Maerz, P.; Stetefeld, J.; Bendfeldt, K.; Nitsch, C.; Reinstein, J.; Shoeman, R.L.; Dimitriades-Schmutz, B.; Schwager, M.; Leiser, D.; Ozcan, S.; Otten, U.; Ozbek, S. Ataxin-10 interacts with O-linked beta-N-acetylglucosamine transferase in the brain (2006), J. Biol. Chem., 281, 20263-20270.
[Dehennaut 2008] Dehennaut, V.; Hanoulle, X.; Bodart, J.F.; Vilain, J.P.; Michalski, J.C.; Landrieu, I.; Lippens, G.; Lefebvre, T. Microinjection of recombinant O-GlcNAc transferase potentiates Xenopus oocytes M-phase entry (2008), Biochem. Biophys. Res. Commun., 369, 539-546.
[Clarke 2008] Clarke, A.J.; Hurtado-Guerrero, R.; Pathak, S.; Schuettelkopf, A.W.; Borodkin, V.; Shepherd, S.M.; Ibrahim, A.F.; van Aalten, D.M. Structural insights into mechanism and specificity of O-GlcNAc transferase (2008), EMBO J., 27, 2780-2788.
[Whelan 2008] Whelan, S.A.; Lane, M.D.; Hart, G.W. Regulation of the O-linked beta-N-acetylglucosamine transferase by insulin signaling (2008), J. Biol. Chem., 283, 21411-21417.
[Martinez-Fleites 2008] Martinez-Fleites, C.; Macauley, M.S.; He, Y.; Shen, D.L.; Vocadlo, D.J.; Davies, G.J. Structure of an O-GlcNAc transferase homolog provides insight into intracellular glycosylation (2008), Nat. Struct. Mol. Biol., 15, 764-765.
[Akimoto 2001] Akimoto, Y.; Kreppel, L.K.; Hirano, H.; Hart, G.W. Hyperglycemia and the O-GlcNAc transferase in rat aortic smooth muscle cells: elevated expression and altered patterns of O-GlcNAcylation (2001), Arch. Biochem. Biophys., 389, 166-175.
[Hanover 2003] Hanover, J.A.; Yu, S.; Lubas, W.B.; Shin, S.H.; Ragano-Caracciola, M.; Kochran, J.; Love, D.C. Mitochondrial and nucleocytoplasmic isoforms of O-linked GlcNAc transferase encoded by a single mammalian gene (2003), Arch. Biochem. Biophys., 409, 287-297.
[Yang 2010] Yang, W.H.; Park, S.Y.; Ji, S.; Kang, J.G.; Kim, J.-E.; Song, H.; Mook-Jung, I.; Choe, K.-M.; Cho, J.W. O-GlcNAcylation regulates hyperglycemia-induced GPX1 activation (2010), Biochem. Biophys. Res. Commun., 391, 756-761.
[Zhang 2009] Zhang, L.; Ren, F.; Li, J.; Ma, X.; Wang, P. A modified coupled enzyme method for O-linked GlcNAc transferase activity assay (2009), Biol. Proced. Online, 11, 170-183.
[Webster 2009] Webster, D.M.; Teo, C.F.; Sun, Y.; Wloga, D.; Gay, S.; Klonowski, K.D.; Wells, L.; Dougan, S.T. O-GlcNAc modifications regulate cell survival and epiboly during zebrafish development (2009), BMC Dev. Biol., 9, 28.
[Akimoto 1999] Akimoto, Y.; Kreppel, L.K.; Hirano, H.; Hart, G.W. Localization of the O-linked N-acetylglucosamine transferase in rat pancreas (1999), Diabetes, 48, 2407-2413.
[Golks 2007] Golks, A.; Tran, T.T.; Goetschy, J.F.; Guerini, D. Requirement for O-linked N-acetylglucosaminyltransferase in lymphocytes activation (2007), EMBO J., 26, 4368-4379.
[Dieckmann-Schuppert 1993] Dieckmann-Schuppert, A.; Bause, E.; Schwarz, R.T. Studies on O-glycans of Plasmodium-falciparum-infected human erythrocytes. Evidence for O-GlcNAc and O-GlcNAc-transferase in malaria parasites (1993), Eur. J. Biochem., 216, 779-788.
[Hartweck 2002] Hartweck, L.M.; Scott, C.L.; Olszewski, N.E. Two O-linked N-acetylglucosamine transferase genes of Arabidopsis thaliana L. Heynh. have overlapping functions necessary for gamete and seed development (2002), Genetics, 161, 1279-1291.
[Lazarus 2006] Lazarus, B.D.; Love, D.C.; Hanover, J.A. Recombinant O-GlcNAc transferase isoforms: identification of O-GlcNAcase, yes tyrosine kinase, and tau as isoform-specific substrates (2006), Glycobiology, 16, 415-421.
[Lima 2010] Lima, V.V.; Giachini, F.R.; Carneiro, F.S.; Carneiro, Z.N.; Saleh, M.A.; Pollock, D.M.; Fortes, Z.B.; Carvalho, M.H.; Ergul, A.; Webb, R.C.; Tostes, R.C. O-GlcNAcylation contributes to augmented vascular reactivity induced by endothelin 1 (2010), Hypertension, 55, 180-188.
[Gross 2005] Gross, B.J.; Kraybill, B.C.; Walker, S. Discovery of O-GlcNAc transferase inhibitors (2005), J. Am. Chem. Soc., 127, 14588-14589.
[Kreppel 1999] Kreppel, L.K.; Hart, G.W. Regulation of a cytosolic and nuclear O-GlcNAc transferase. Role of the tetratricopeptide repeats (1999), J. Biol. Chem., 274, 32015-32022.
[Gao 2001] Gao, Y.; Wells, L.; Comer, F.I.; Parker, G.J.; Hart, G.W. Dynamic O-glycosylation of nuclear and cytosolic proteins: cloning and characterization of a neutral, cytosolic beta-N-acetylglucosaminidase from human brain (2001), J. Biol. Chem., 276, 9838-9845.
[Iyer 2003] Iyer, S.P.; Hart, G.W. Roles of the tetratricopeptide repeat domain in O-GlcNAc transferase targeting and protein substrate specificity (2003), J. Biol. Chem., 278, 24608-24616.
[Cheung 2008] Cheung, W.D.; Sakabe, K.; Housley, M.P.; Dias, W.B.; Hart, G.W. O-linked beta-N-acetylglucosaminyltransferase substrate specificity is regulated by myosin phosphatase targeting and other interacting proteins (2008), J. Biol. Chem., 283, 33935-33941.
[Taylor 2008] Taylor, R.P.; Parker, G.J.; Hazel, M.W.; Soesanto, Y.; Fuller, W.; Yazzie, M.J.; McClain, D.A. Glucose deprivation stimulates O-GlcNAc modification of proteins through up-regulation of O-linked N-acetylglucosaminyltransferase (2008), J. Biol. Chem., 283, 6050-6057.
[Okuyama 2003] Okuyama, R.; Marshall, S. UDP-N-acetylglucosaminyl transferase (OGT) in brain tissue: temperature sensitivity and subcellular distribution of cytosolic and nuclear enzyme (2003), J. Neurochem., 86, 1271-1280.
[Caldwell 2010] Caldwell, S.A.; Jackson, S.R.; Shahriari, K.S.; Lynch, T.P.; Sethi, G.; Walker, S.; Vosseller, K.; Reginato, M.J. Nutrient sensor O-GlcNAc transferase regulates breast cancer tumorigenesis through targeting of the oncogenic transcription factor FoxM1 (2010), Oncogene, 29, 2831-2842.
[Dorfmueller 2011] Dorfmueller, H.C.; Borodkin, V.S.; Blair, D.E.; Pathak, S.; Navratilova, I.; van Aalten, D.M. Substrate and product analogues as human O-GlcNAc transferase inhibitors (2011), Amino Acids, 40, 781-972.
[Dorfmueller 2010] Dorfmueller, H.C.; Borodkin, V.S.; Blair, D.E.; Pathak, S.; Navratilova, I.; van Aalten, D.M. Substrate and product analogues as human O-GlcNAc transferase inhibitors (2010), Amino Acids, 40, 781-792.
[Lubas 1997] Lubas, W.A.; Frank, D.W.; Krause, M.; Hanover, J.A. O-Linked GlcNAc transferase is a conserved nucleocytoplasmic protein containing tetratricopeptide repeats (1997), J. Biol. Chem., 272, 9316-9324.
[Sakabe 2010] Sakabe, K.; Hart, G.W. O-GlcNAc transferase regulates mitotic chromatin dynamics (2010), J. Biol. Chem., 285, 34460-34468.
[Zhang 2012] Zhang, F.; Snead, C.M.; Catravas, J.D. Hsp90 regulates O-linked beta-N-acetylglucosamine transferase: a novel mechanism of modulation of protein O-linked beta-N-acetylglucosamine modification in endothelial cells (2012), Am. J. Physiol. Cell Physiol., 302, C1786-C1796.
[Chikanishi 2010] Chikanishi, T.; Fujiki, R.; Hashiba, W.; Sekine, H.; Yokoyama, A.; Kato, S. Glucose-induced expression of MIP-1 genes requires O-GlcNAc transferase in monocytes (2010), Biochem. Biophys. Res. Commun., 394, 865-870.
[Sakaidani 2012] Sakaidani, Y.; Ichiyanagi, N.; Saito, C.; Nomura, T.; Ito, M.; Nishio, Y.; Nadano, D.; Matsuda, T.; Furukawa, K.; Okajima, T. O-linked-N-acetylglucosamine modification of mammalian Notch receptors by an atypical O-GlcNAc transferase Eogt1 (2012), Biochem. Biophys. Res. Commun., 419, 14-19.
[Ruan 2012] Ruan, H.B.; Han, X.; Li, M.D.; Singh, J.P.; Qian, K.; Azarhoush, S.; Zhao, L.; Bennett, A.M.; Samuel, V.T.; Wu, J.; Yates, J.R.; Yang, X. O-GlcNAc transferase/host cell factor C1 complex regulates gluconeogenesis by modulating PGC-1alpha stability (2012), Cell Metab., 16, 226-237.
[Capotosti 2011] Capotosti, F.; Guernier, S.; Lammers, F.; Waridel, P.; Cai, Y.; Jin, J.; Conaway, J.W.; Conaway, R.C.; Herr, W. O-GlcNAc transferase catalyzes site-specific proteolysis of HCF-1 (2011), Cell, 144, 376-388.
[Tvaroska 2012] Tvaroska, I.; Kozmon, S.; Wimmerova, M.; Koca, J. Substrate-assisted catalytic mechanism of O-GlcNAc transferase discovered by quantum mechanics/molecular mechanics investigation (2012), J. Am. Chem. Soc., 134, 15563-15571.
[Shen 2012] Shen, D.L.; Gloster, T.M.; Yuzwa, S.A.; Vocadlo, D.J. Insights into O-linked N-acetylglucosamine (O-GlcNAc) processing and dynamics through kinetic analysis of O-GlcNAc transferase and O-GlcNAcase activity on protein substrates (2012), J. Biol. Chem., 287, 15395-15408.
[Gawlowski 2012] Gawlowski, T.; Suarez, J.; Scott, B.; Torres-Gonzalez, M.; Wang, H.; Schwappacher, R.; Han, X.; Yates, J.R.; Hoshijima, M.; Dillmann, W. Modulation of dynamin-related protein 1 (DRP1) function by increased O-linked-beta-N-acetylglucosamine modification (O-GlcNAc) in cardiac myocytes (2012), J. Biol. Chem., 287, 30024-30034.
[Iwashita 2012] Iwashita, Y.; Fukuchi, N.; Waki, M.; Hayashi, K.; Tahira, T. Genome-wide repression of NF-kappaB target genes by transcription factor MIBP1 and its modulation by O-linked beta-N-acetylglucosamine (O-GlcNAc) transferase (2012), J. Biol. Chem., 287, 9887-9900.
[Jiang 2012] Jiang, J.; Lazarus, M.B.; Pasquina, L.; Sliz, P.; Walker, S. A neutral diphosphate mimic crosslinks the active site of human O-GlcNAc transferase (2012), Nat. Chem. Biol., 8, 72-77.
[Lazarus 2012] Lazarus, M.B.; Jiang, J.; Gloster, T.M.; Zandberg, W.F.; Whitworth, G.E.; Vocadlo, D.J.; Walker, S. Structural snapshots of the reaction coordinate for O-GlcNAc transferase (2012), Nat. Chem. Biol., 8, 966-968.
[Lazarus 2011] Lazarus, M.; Nam, Y.; Jiang, J.; Sliz, P.; Walker, S. Structure of human O-GlcNAc transferase and its complex with a peptide substrate (2011), Nature, 469, 564-569.
[Xu 2012] Xu, J.; Wang, S.; Viollet, B.; Zou, M.H. Regulation of the proteasome by AMPK in endothelial cells: the role of O-GlcNAc transferase (OGT) (2012), PLoS ONE, 7, e36717.
[Liu 2012] Liu, Y.; Li, X.; Yu, Y.; Shi, J.; Liang, Z.; Run, X.; Li, Y.; Dai, C.L.; Grundke-Iqbal, I.; Iqbal, K.; Liu, F.; Gong, C.X. Developmental regulation of protein O-GlcNAcylation, O-GlcNAc transferase, and O-GlcNAcase in mammalian brain (2012), PLoS ONE, 7, e43724.
[Alfaro 2012] Alfaro, J.F.; Gong, C.X.; Monroe, M.E.; Aldrich, J.T.; Clauss, T.R.; Purvine, S.O.; Wang, Z.; Camp, D.G.; Shabanowitz, J.; Stanley, P.; Hart, G.W.; Hunt, D.F.; Yang, F.; Smith, R.D. Tandem mass spectrometry identifies many mouse brain O-GlcNAcylated proteins including EGF domain-specific O-GlcNAc transferase targets (2012), Proc. Natl. Acad. Sci. USA, 109, 7280-7285.
[Borodkin 2014] Borodkin, V.S.; Schimpl, M.; Gundogdu, M.; Rafie, K.; Dorfmueller, H.C.; Robinson, D.A.; van Aalten, D.M. Bisubstrate UDP-peptide conjugates as human O-GlcNAc transferase inhibitors (2014), Biochem. J., 457, 497-502.
[Trapannone 2016a] Trapannone, R.; Mariappa, D.; Ferenbach, A.T.; van Aalten, D.M. Nucleocytoplasmic human O-GlcNAc transferase is sufficient for O-GlcNAcylation of mitochondrial proteins (2016), Biochem. J., 473, 1693-1702.
[Kim 2014] Kim, E.J.; Abramowitz, L.K.; Bond, M.R.; Love, D.C.; Kang, D.W.; Leucke, H.F.; Kang, D.W.; Ahn, J.S.; Hanover, J.A. Versatile O-GlcNAc transferase assay for high-throughput identification of enzyme variants, substrates, and inhibitors (2014), Bioconjug. Chem., 25, 1025-1030.
[Im 2016] Im, J. Synthesis of a benzene-containing C1-phosphonate analogue of UDP-GlcNAc for the inhibition of O-GlcNAc transferase (2016), Bull. Korean Chem. Soc., 37, 7-12.
[Pekkurnaz 2014] Pekkurnaz, G.; Trinidad, J.C.; Wang, X.; Kong, D.; Schwarz, T.L. Glucose regulates mitochondrial motility via Milton modification by O-GlcNAc transferase (2014), Cell, 158, 54-68.
[Liu 2014] Liu, X.; Li, L.; Wang, Y.; Yan, H.; Ma, X.; Wang, P.G.; Zhang, L. A peptide panel investigation reveals the acceptor specificity of O-GlcNAc transferase (2014), FASEB J., 28, 3362-3372.
[Sokol 2015] Sokol, K.A.; Olszewski, N.E. The putative eukaryote-like O-GlcNAc transferase of the cyanobacterium Synechococcus elongatus PCC 7942 hydrolyzes UDP-GlcNAc and is involved in multiple cellular processes (2015), J. Bacteriol., 197, 354-361.
[Shi 2014] Shi, W.W.; Jiang, Y.L.; Zhu, F.; Yang, Y.H.; Shao, Q.Y.; Yang, H.B.; Ren, Y.M.; Wu, H.; Chen, Y.; Zhou, C.Z. Structure of a novel O-linked N-acetyl-D-glucosamine (O-GlcNAc) transferase, GtfA, reveals insights into the glycosylation of pneumococcal serine-rich repeat adhesins (2014), J. Biol. Chem., 289, 20898-20907.
[Rodriguez 2015] Rodriguez, A.C.; Yu, S.H.; Li, B.; Zegzouti, H.; Kohler, J.J. Enhanced transfer of a photocross-linking N-acetylglucosamine (GlcNAc) analog by an O-GlcNAc transferase mutant with converted substrate specificity (2015), J. Biol. Chem., 290, 22638-22648.
[Zhang 2016] Zhang, Z.; Costa, F.C.; Tan, E.P.; Bushue, N.; DiTacchio, L.; Costello, C.E.; McComb, M.E.; Whelan, S.A.; Peterson, K.R.; Slawson, C. O-GlcNAc transferase and O-GlcNAcase interact with Mi2beta at the Agamma-globin promoter (2016), J. Biol. Chem., 291, 15628-15640.
[Kumari 2015] Kumari, M.; Kozmon, S.; Kulhanek, P.; Stepan, J.; Tvaroska, I.; Koca, J. Exploring reaction pathways for O-GlcNAc transferase catalysis. A string method study (2015), J. Phys. Chem. B, 119, 4371-4381.
[Pathak 2015] Pathak, S.; Alonso, J.; Schimpl, M.; Rafie, K.; Blair, D.; Borodkin, V.; Schttelkopf, A.; Albarbarawi, O.; Van Aalten, D. The active site of O-GlcNAc transferase imposes constraints on substrate sequence (2015), Nat. Struct. Mol. Biol., 22, 744-749.
[Mariappa 2015] Mariappa, D.; Zheng, X.; Schimpl, M.; Raimi, O.; Ferenbach, A.; Müller, H.; Van Aalten, D. Dual functionality of O-GlcNAc transferase is required for Drosophila development (2015), Open Biology, 5, 15023.
[Shi 2016] Shi, J.; Sharif, S.; Ruijtenbeek, R.; Pieters, R.J. Activity based high-throughput screening for novel O-GlcNAc transferase substrates using a dynamic peptide microarray (2016), PLoS ONE, 11, e0151085.
[Mueller 2013] Mueller, R.; Jenny, A.; Stanley, P. The EGF repeat-specific O-GlcNAc-transferase Eogt interacts with notch signaling and pyrimidine metabolism pathways in Drosophila (2013), PLoS ONE, 8, e62835.
[Ma 2013] Ma, X.; Liu, P.; Yan, H.; Sun, H.; Liu, X.; Zhou, F.; Li, L.; Chen, Y.; Muthana, M.M.; Chen, X.; Wang, P.G.; Zhang, L. Substrate specificity provides insights into the sugar donor recognition mechanism of O-GlcNAc transferase (OGT) (2013), PLoS ONE, 8, e63452.
[Trapannone 2016b] Trapannone, R.; Rafie, K.; van Aalten, D.M. O-GlcNAc transferase inhibitors current tools and future challenges (2016), Biochem. Soc. Trans., 44, 88-93 .
[She 2019] She, N.; Zhao, Y.; Hao, J.; Xie, S.; Wang, C. Uridine diphosphate release mechanism in O-N-acetylglucosamine (O-GlcNAc) transferase catalysis (2019), Biochim. Biophys. Acta Gen. Subj., 1863, 609-622 .
[Ghirardello 2018] Ghirardello, M.; Perrone, D.; Chinaglia, N.; Sadaba, D.; Delso, I.; Tejero, T.; Marchesi, E.; Fogagnolo, M.; Rafie, K.; van Aalten, D.M.F.; Merino, P. UDP-GlcNAc analogues as inhibitors of O-GlcNAc transferase (OGT) spectroscopic, computational, and biological studies (2018), Chemistry, 24, 7264-7272 .
[Xing 2018] Xing, L.; Liu, Y.; Xu, S.; Xiao, J.; Wang, B.; Deng, H.; Lu, Z.; Xu, Y.; Chong, K. Arabidopsis O-GlcNAc transferase SEC activates histone methyltransferase ATX1 to regulate flowering (2018), EMBO J., 37, e98115 .
[Constable 2017] Constable, S.; Lim, J.M.; Vaidyanathan, K.; Wells, L. O-GlcNAc transferase regulates transcriptional activity of human Oct4 (2017), Glycobiology, 27, 927-937 .
[Martin 2018] Martin, S.E.S.; Tan, Z.W.; Itkonen, H.M.; Duveau, D.Y.; Paulo, J.A.; Janetzko, J.; Boutz, P.L.; Toerk, L.; Moss, F.A.; Thomas, C.J.; Gygi, S.P.; Lazarus, M.B.; Walker, S. Structure-based evolution of low nanomolar O-GlcNAc transferase inhibitors (2018), J. Am. Chem. Soc., 140, 13542-13545 .
[Levine 2018] Levine, Z.G.; Fan, C.; Melicher, M.S.; Orman, M.; Benjamin, T.; Walker, S. O-GlcNAc transferase recognizes protein substrates using an asparagine ladder in the tetratricopeptide repeat (TPR) superhelix (2018), J. Am. Chem. Soc., 140, 3510-3513 .
[Darabedian 2018] Darabedian, N.; Gao, J.; Chuh, K.N.; Woo, C.M.; Pratt, M.R. The metabolic chemical reporter 6-azido-6-deoxy-glucose further reveals the substrate promiscuity of O-GlcNAc transferase and catalyzes the discovery of intracellular protein modification by O-glucose (2018), J. Am. Chem. Soc., 140, 7092-7100 .
[Joiner 2019] Joiner, C.M.; Levine, Z.G.; Aonbangkhen, C.; Woo, C.M.; Walker, S. Aspartate residues far from the active site drive O-GlcNAc transferase substrate selection (2019), J. Am. Chem. Soc., 141, 12974-12978 .
[Sacoman 2017] Sacoman, J.L.; Dagda, R.Y.; Burnham-Marusich, A.R.; Dagda, R.K.; Berninsone, P.M. Mitochondrial O-GlcNAc transferase (mOGT) regulates mitochondrial structure, function, and survival in HeLa cells (2017), J. Biol. Chem., 292, 4499-4518 .
[Liu 2019] Liu, L.; Li, L.; Ma, C.; Shi, Y.; Liu, C.; Xiao, Z.; Zhang, Y.; Tian, F.; Gao, Y.; Zhang, J.; Ying, W.; Wang, P.G.; Zhang, L. O-GlcNAcylation of Thr12/Ser56 in short-form O-GlcNAc transferase (sOGT) regulates its substrate selectivity (2019), J. Biol. Chem., 294, 16620-16633 .
[Alam 2020] Alam, S.M.D.; Tsukamoto, Y.; Ogawa, M.; Senoo, Y.; Ikeda, K.; Tashima, Y.; Takeuchi, H.; Okajima, T. N-Glycans on EGF domain-specific O-GlcNAc transferase (EOGT) facilitate EOGT maturation and peripheral endoplasmic reticulum localization (2020), J. Biol. Chem., 295, 8560-8574 .
[Cao 2019] Cao, B.; Duan, M.; Xing, Y.; Liu, C.; Yang, F.; Li, Y.; Yang, T.; Wei, Y.; Gao, Q.; Jiang, J. O-GlcNAc transferase activates stem-like cell potential in hepatocarcinoma through O-GlcNAcylation of eukaryotic initiation factor 4E (2019), J. Cell. Mol. Med., 23, 2384-2398 .
[Wang 2017] Wang, Y.; Zhu, J.; Zhang, L. Discovery of cell-permeable O-GlcNAc transferase inhibitors via tethering in situ click chemistry (2017), J. Med. Chem., 60, 263-272 .
[Seo 2016] Seo, H.G.; Kim, H.B.; Kang, M.J.; Ryum, J.H.; Yi, E.C.; Cho, J.W. Identification of the nuclear localisation signal of O-GlcNAc transferase and its nuclear import regulation (2016), Sci. Rep., 6, 34614 .